Proteolysis on the VEGF pathway
Metalloproteinases in Ovarian Cancer. Preston Carey, et al. Int J Mol Sci. 2021 Apr;22(7):3403. PMC8036623, Figure 2

Effects of proteolysis on the VEGF pathway. Plasminogen, when cleaved by uPA into its active form plasmin, cleaves VEGF into different isoforms for multiple biological functions []. VEGF recruits neutrophils, which express MMP-9, which encourages VEGF production in a positive feedback loop [,]. MT1-MMP and MMP-2 also promote VEGF-mediated angiogenesis [,].

Text mining of the figure suggests these Homo sapiens genes: PLG, MMP2, STAT1, MMP9
